A compound

Properties:
- Formula: C27H45NO
- Exact mass: 399.3501
- Mol weight: 399.6523

The compound described above: 3-Aza-A-homocholest-4a-en-4-one
KEGG compound C15251

Cross-references:
- PubChem: 17396248
- ChEBI: 79753
- NIKKAJI: J128.819I
